A KEGG ortholog group

## Reactions catalysed
* alpha-D-Ribose 1-phosphate <=> D-Ribose 5-phosphate (R01057)
* 2-Deoxy-D-ribose 1-phosphate <=> 2-Deoxy-D-ribose 5-phosphate (R02749)

## Pathways
* Pentose phosphate pathway (map00030)
* Purine metabolism (map00230)
* Metabolic pathways (map01100)

## Functional classification
* Enzymes > 5. Isomerases > 5.4  Intramolecular transferases > 5.4.2  Phosphotransferases (phosphomutases) > 5.4.2.7  this ortholog

Name of this ortholog: phosphopentomutase
KEGG ortholog K22199
Symbol: ppm
EC: 5.4.2.7

## Cross-references
* COG: COG1109
* GO: 0008973

## References
* Rashid N et al. Presence of a novel phosphopentomutase and a 2-deoxyribose 5-phosphate aldolase reveals a metabolic link between pentoses and central carbon metabolism in the hyperthermophilic archaeon Thermococcus kodakaraensis. J Bacteriol 186:4185-91 (2004) doi:10.1128/JB.186.13.4185-4191.2004
